Organism: Mus musculus

Ligands in cell-cell communication lists:
Vegfb (Vascular endothelial growth factor B): listed by Baccin 2020, Cain 2020, CellTalkDB, ConnectomeDB2025, Ding 2016, LIANA mouse consensus, NicheNet v1, OmniPath ligrecextra, Skelly 2018, Yuzwa 2016; inferred from the human pair; GrowthFactor; secreted ligand; curators' verdict: correct; PMID 22948112, 10409677, 11181169, 409677
Fgf2 (Fibroblast growth factor 2): listed by Baccin 2020, Cain 2020, CellTalkDB, ConnectomeDB2025, LIANA mouse consensus, NicheNet v1, OmniPath ligrecextra, Skelly 2018, Yuzwa 2016; inferred from the human pair; predicted; stimulation; Cytokine; secreted ligand; curators' verdict: not expressed; PMID 22948112, 23667176, 15695515
Fgf4 (Fibroblast growth factor 4): listed by Baccin 2020, Cain 2020, CellTalkDB, ConnectomeDB2025, LIANA mouse consensus, NicheNet v1, OmniPath ligrecextra, Skelly 2018, Yuzwa 2016; inferred from the human pair; predicted; GrowthFactor; secreted ligand; curators' verdict: not expressed; PMID 22948112, 15695515, 16597617
Fgf7 (Fibroblast growth factor 7): listed by Baccin 2020, Cain 2020, CellTalkDB, ConnectomeDB2025, LIANA mouse consensus, NicheNet v1, OmniPath ligrecextra, Skelly 2018, Yuzwa 2016; inferred from the human pair; predicted; GrowthFactor; secreted ligand; curators' verdict: correct; PMID 22948112, 15695515, 16597617
Fgf1 (Fibroblast growth factor 1): listed by Baccin 2020, Cain 2020, CellTalkDB, ConnectomeDB2025, LIANA mouse consensus, NicheNet v1, OmniPath ligrecextra, Skelly 2018; inferred from the human pair; predicted; GrowthFactor; secreted ligand; curators' verdict: correct; PMID 22948112, 15695515
Sema3f (Semaphorin-3F): listed by Baccin 2020, Cain 2020, CellTalkDB, ConnectomeDB2025, LIANA mouse consensus, NicheNet v1, OmniPath ligrecextra, Skelly 2018; inferred from the human pair; predicted; secreted ligand; curators' verdict: correct; PMID 24079887, 15802023, 9331348, 22948112, 20387901, 9883722, 26633812
Vegfa (Vascular endothelial growth factor A, long form): listed by Baccin 2020, Cain 2020, CellTalkDB, ConnectomeDB2025, LIANA mouse consensus, NicheNet v1, Skelly 2018, Yuzwa 2016; Cytokine; secreted ligand; curators' verdict: correct; PMID 22948112, 25519242, 19909247, 11986311, 15637071, 15695515, 17222790, 9529250, 10409677, 16763549
Pgf (Placenta growth factor): listed by Baccin 2020, CellTalkDB, ConnectomeDB2025, LIANA mouse consensus, NicheNet v1, OmniPath ligrecextra, Skelly 2018; inferred from the human pair; stimulation; GrowthFactor; secreted ligand; curators' verdict: correct; PMID 11986311, 9712843, 16189514
Sema3a (Semaphorin-3A): listed by Baccin 2020, Cain 2020, CellTalkDB, ConnectomeDB2025, NicheNet v1, OmniPath ligrecextra, Skelly 2018; stimulation; secreted ligand; curators' verdict: not expressed; PMID 27858201, 22948112, 10520994, 15721238, 9331348, 29067024, 15814794, 15121181, 10498602, 10196546, 25335892, 10934324
Sema3c (Semaphorin-3C): listed by Baccin 2020, Cain 2020, CellTalkDB, ConnectomeDB2025, NicheNet v1, OmniPath ligrecextra, Skelly 2018; predicted; secreted ligand; curators' verdict: correct; PMID 29661844, 26053665, 22948112, 26194913, 9331348, 9883722
Cntn2 (Contactin-2): listed by Cain 2020, CellTalkDB, ConnectomeDB2025, LIANA mouse consensus, OmniPath ligrecextra, Skelly 2018; inferred from the human pair; PMID 22836270
Sema3b (Semaphorin-3B): listed by Baccin 2020, Cain 2020, CellTalkDB, ConnectomeDB2025, NicheNet v1, Skelly 2018; secreted ligand; curators' verdict: correct; PMID 22948112, 10196546, 10196540
Sema3d (Semaphorin-3D): listed by Baccin 2020, Cain 2020, CellTalkDB, ConnectomeDB2025, OmniPath ligrecextra, Skelly 2018; inferred from the human pair; secreted ligand; curators' verdict: correct; PMID 22948112, 15456815, 27799363, 27439112
Sema3e (Semaphorin-3E): listed by Baccin 2020, Cain 2020, CellTalkDB, LIANA mouse consensus, OmniPath ligrecextra, Skelly 2018; secreted ligand; curators' verdict: correct; PMID 23063659, 22948112, 20664165, 27439112
Hgf (Hepatocyte growth factor): listed by CellTalkDB, ConnectomeDB2025, LIANA mouse consensus, NicheNet v1; inferred from the human pair; predicted; PMID 22948112, 15695515, 18065694
Egf (Pro-epidermal growth factor): listed by CellTalkDB, ConnectomeDB2025, LIANA mouse consensus; inferred from the human pair; PMID 22986738, 24556756
L1cam (Neural cell adhesion molecule L1): listed by CellTalkDB, ConnectomeDB2025, NicheNet v1; inferred from the human pair; predicted; PMID 12456642
Ptgfr (Prostaglandin F2-alpha receptor): listed by Cain 2020, Ding 2016, Yuzwa 2016
Alcam (CD166 antigen): listed by ConnectomeDB2025, LIANA mouse consensus; PMID 31300520
C3 (Complement C3): listed by ConnectomeDB2025, LIANA mouse consensus; inferred from the human pair; PMID 31572401
Ptn (Pleiotrophin): listed by CellTalkDB, ConnectomeDB2025; inferred from the human pair; PMID 26408254
Sema4a (Semaphorin-4A): listed by CellTalkDB, ConnectomeDB2025; PMID 23913274, 22948112
Vegfc (Vascular endothelial growth factor C): listed by NicheNet v1, Yuzwa 2016; predicted
Vegfd (Vascular endothelial growth factor D): listed by NicheNet v1, Yuzwa 2016; predicted
C4a (Complement C4-A): listed by LIANA mouse consensus
C4b (Complement C4-B): listed by LIANA mouse consensus
Cxcl17 (C-X-C motif chemokine 17): listed by ConnectomeDB2025; inferred from the human pair; PMID 38502733
Fbrs (Probable fibrosin-1): listed by NicheNet v1; predicted
Fgfbp1 (Fibroblast growth factor-binding protein 1): listed by ConnectomeDB2025; inferred from the human pair; PMID 15695515
Fgfr1 (Fibroblast growth factor receptor 1): listed by ConnectomeDB2025; inferred from the human pair; PMID 15695515
Icam2 (Intercellular adhesion molecule 2): listed by NicheNet v1; predicted
[this receptor] (Neuropilin-1): listed by ConnectomeDB2025; inferred from the human pair; PMID 15695515
Pdgfb (Platelet-derived growth factor subunit B): listed by NicheNet v1; predicted
Prnp (Major prion protein): listed by ConnectomeDB2025; inferred from the human pair; PMID 15695515
Serpinc1 (Antithrombin-III): listed by ConnectomeDB2025; inferred from the human pair; PMID 15695515
Sost (Sclerostin): listed by NicheNet v1; predicted
Tnf (Tumor necrosis factor): listed by NicheNet v1; predicted

Receptor: Nrp1
Protein name: Neuropilin-1